Kinetic measurements of one enzymatic reaction
Bos taurus: diacylglycerol O-acyltransferase (EC 2.3.1.20). Source: Biosynthesis of triacylglycerols containing short-chain fatty acids in lactating cow mammary gland. Activity of diacylglycerol acyltransferase towards short-chain acyl-CoA esters (PMID 598368).
  - forward direction; tissue mammary gland; rate law Michaelis-Menten; pH 5.64, 37 °C; concentration(unknown compound) 0.57 mg/ml, concentration(1,2-Dipalmitoyl glycerol) 2.6e-05 mol g^-1, Km(Hexanoyl-CoA) 1e-05 M, Vmax 4e-08 mol s^-1 g^-1, concentration(Hexanoyl-CoA) 0 to 9e-05 M

Reaction: Hexanoyl-CoA + 1,2-Dipalmitoyl glycerol <-> Coenzyme A + 1,2-Dipalmitoyl-3-hexanoyl glycerol (SABIO-RK)